Pathway: chorismate biosynthesis
Organism: Neisseria gonorrhoeae (strain NCCP11945)

Class: Metabolic intermediate biosynthesis

Sub-pathway: chorismate from D-erythrose 4-phosphate and phosphoenolpyruvate
Step 2 of 7: 3-dehydroquinate synthase, gene aroB (NGK_0131), UniProt B4RQ17, EC 4.2.3.4
  7-phospho-2-dehydro-3-deoxy-D-arabino-heptonate = 3-dehydroquinate + phosphate [RHEA:21968]
  Cofactors: Co(2+), Zn(2+), NAD(+)
  Location: Cytoplasm
  Evidence for the pathway: by sequence model
Step 3 of 7: 3-dehydroquinate dehydratase, gene aroD (NGK_1139), UniProt B4RLX9, EC 4.2.1.10
  3-dehydroquinate = 3-dehydroshikimate + H2O [RHEA:21096]
  Function: Involved in the third step of the chorismate pathway, which leads to the biosynthesis of aromatic amino acids. Catalyzes the cis-dehydration of 3-dehydroquinate (DHQ) and introduces the first double bond of the aromatic ring to yield 3-dehydroshikimate.
  Evidence for the pathway: by sequence model
Step 6 of 7: 3-phosphoshikimate 1-carboxyvinyltransferase, gene aroA (NGK_0903), UniProt B4RL93, EC 2.5.1.19
  3-phosphoshikimate + phosphoenolpyruvate => 5-O-(1-carboxyvinyl)-3-phosphoshikimate + phosphate [RHEA:21256]
  Location: Cytoplasm
  Evidence for the pathway: by sequence model
Step 7 of 7: Chorismate synthase, gene aroC (NGK_1556), UniProt B4RN46, EC 4.2.3.5
  5-O-(1-carboxyvinyl)-3-phosphoshikimate = chorismate + phosphate [RHEA:21020]
  Cofactors: FMNH2
  Function: Catalyzes the anti-1,4-elimination of the C-3 phosphate and the C-6 proR hydrogen from 5-enolpyruvylshikimate-3-phosphate (EPSP) to yield chorismate, which is the branch point compound that serves as the starting substrate for the three terminal pathways of aromatic amino acid biosynthesis. This reaction introduces a second double bond into the aromatic ring system.
  Evidence for the pathway: by sequence model
